HNRNPF: innate immunity interactions
Curated in InnateDB. Organism: Homo sapiens.

- ADRB2 physically associates with HNRNPF (physical association). coimmunoprecipitation, epithelial cell, embryonic kidney cell line, PMID 23798571
- EEB physically associates with HNRNPF (physical association). anti bait coimmunoprecipitation, epithelial cell, prostate gland, PMID 24457600
- NFAT5 forms a complex with DHX9, PARP1, EFTUD2, DDX21, HNRNPF, HNRNPM, DDX17, HSPA8, PRKDC, HSP90AB1, SNRNP200, XRCC5, HNRNPK, HNRNPU (complex assembly). anti tag coimmunoprecipitation, epithelial cell, embryonic kidney cell line, PMID 17148781
- NFAT5 forms a complex with PRKDC, DHX9, DDX21, XRCC5, HNRNPM, HSPA8, HNRNPK, HNRNPF, and HSP90AB1 (complex assembly). anti tag coimmunoprecipitation, epithelial cell, embryonic kidney cell line, PMID 17148781